Reaction: NADH + eicosanoyl-CoA + acetyl-CoA + H2O2 = C22:0 fatty acyl-coa + CoA + O2 + NAD(+) + H2O
Not balanced or not checked.
Compounds:
- NADH (MNXM10; chebi:57945), C21H27N7O14P2, charge -2, SMILES NC(=O)C1=CN([C@@H]2O[C@H](COP(=O)([O-])OP(=O)([O-])OC[C@H]3O[C@@H](N4C=NC5=C4N=CN=C5N)[C@H](O)[C@@H]3O)[C@@H](O)[C@H]2O)C=CC1
- eicosanoyl-CoA (MNXM1103962; chebi:57380), C41H70N7O17P3S, charge -4, SMILES CCCCCCCCCCCCCCCCCCCC(=O)SCCNC(=O)CCNC(=O)[C@H](O)C(C)(C)COP(=O)([O-])OP(=O)([O-])OC[C@H]1O[C@@H](N2C=NC3=C2N=CN=C3N)[C@H](O)[C@@H]1OP(=O)([O-])[O-]
- acetyl-CoA (MNXM1104266; chebi:57288), C23H34N7O17P3S, charge -4, SMILES CC(=O)SCCNC(=O)CCNC(=O)[C@H](O)C(C)(C)COP(=O)([O-])OP(=O)([O-])OC[C@H]1O[C@@H](N2C=NC3=C2N=CN=C3N)[C@H](O)[C@@H]1OP(=O)([O-])[O-]
- H2O2 (MNXM732620; chebi:16240), H2O2, charge 0, SMILES [H]OO[H]
- C22:0 fatty acyl-coa (MNXM164620; biggM:c220coa)
- CoA (MNXM727276; chebi:57287), C21H32N7O16P3S, charge -4, SMILES CC(C)(COP(=O)([O-])OP(=O)([O-])OC[C@H]1O[C@@H](N2C=NC3=C2N=CN=C3N)[C@H](O)[C@@H]1OP(=O)([O-])[O-])[C@@H](O)C(=O)NCCC(=O)NCCS
- O2 (MNXM735438; chebi:15379), O2, charge 0, SMILES O=O
- NAD(+) (MNXM8; chebi:57540), C21H26N7O14P2, charge -1, SMILES NC(=O)C1=CC=C[N+]([C@@H]2O[C@H](COP(=O)([O-])OP(=O)([O-])OC[C@H]3O[C@@H](N4C=NC5=C4N=CN=C5N)[C@H](O)[C@@H]3O)[C@@H](O)[C@H]2O)=C1
- H2O (WATER; mnx:WATER), H2O, charge 0, SMILES [H]O[H]

The same reaction in each source database:
- BiGG: Acetyl-CoA + Hydrogen peroxide + H+ + Nicotinamide adenine dinucleotide - reduced + Arachidyl coenzyme A = Coenzyme A + H2O H2O + Nicotinamide adenine dinucleotide + O2 O2 + C22:0 fatty acyl-coa

Names: Beta oxidation of long chain fatty acid

Source identifiers: BiGG FAOXC220200x
MetaNetX MNXR99347
